Pathway figure: Mechanistic link between CYP2C8 genotype, HCQ metabolism, and lipid profile improvement in SLE
Paper: The DHCQ/HCQ metabolic ratio and CYP2C8 Genotype are associated with lipid profile improvement in systemic lupus erythematosus patients treated with hydroxychloroquine. Xue Zhao, et al. Arthritis Res Ther. 2026 Apr 17;28(NA). PMC13220571, F2

Caption: Mechanistic link between CYP2C8 genotype, HCQ metabolism, and lipid profile improvement in SLE. This schematic illustrates the pathway linking CYP2C8 genetic variants to lipid improvement. Variant alleles are associated with a distinct metabolic profile, together with clinical factors, that contribute to an increased likelihood of achieving predefined lipid profile targets. BMI: body mass index; DHCQ: desethylhydroxychloroquine; HCQ: hydroxychloroquine; SLEDAI: SLE Disease Activity Index
